MNXR167459: reaction in the MetaNetX namespace

Reaction: (9Z,12Z)-octadecadienoate (MNXM1108069) + 2,3-di-(9Z,12Z)-octadecadienoyl-sn-glycerol (MNXM146877) + H(+) (MNXM1) = 1,2,3-tri-(9Z,12Z)-octadecadienoylglycerol (MNXM85813) + H2O (WATER)
Mass and charge balanced.
Compounds:
- (9Z,12Z)-octadecadienoate (MNXM1108069; chebi:30245), C18H31O2, charge -1, SMILES CCCCC/C=C\C/C=C\CCCCCCCC(=O)[O-]
- 2,3-di-(9Z,12Z)-octadecadienoyl-sn-glycerol (MNXM146877; chebi:75854), C39H68O5, charge 0, SMILES CCCCC/C=C\C/C=C\CCCCCCCC(=O)OC[C@@H](CO)OC(=O)CCCCCCC/C=C\C/C=C\CCCCC
- H(+) (MNXM1; mnx:PROTON), H, charge 1, SMILES [H+]
- 1,2,3-tri-(9Z,12Z)-octadecadienoylglycerol (MNXM85813; chebi:75844), C57H98O6, charge 0, SMILES CCCCC/C=C\C/C=C\CCCCCCCC(=O)OCC(COC(=O)CCCCCCC/C=C\C/C=C\CCCCC)OC(=O)CCCCCCC/C=C\C/C=C\CCCCC
- H2O (WATER; mnx:WATER), H2O, charge 0, SMILES [H]O[H]

The same reaction in each source database:
- Rhea 38407: 1,2,3-tri-(9Z,12Z)-octadecadienoylglycerol + H2O = 2,3-di-(9Z,12Z)-octadecadienoyl-sn-glycerol + (9Z,12Z)-octadecadienoate + H(+)
